Gibberellin A53
KEGG compound C06094

Properties:
- Formula: C20H28O5
- Exact mass: 348.1937
- Mol weight: 348.43

Reactions:
- Gibberellin A53 + 2-Oxoglutarate + Oxygen <=> Gibberellin A44 diacid + Succinate + CO2 (R05097, EC 1.14.11.12)
- Gibberellin A12 <=> Gibberellin A53 (R06329)
- Gibberellin A53 aldehyde <=> Gibberellin A53 (R06340)

Pathways:
- Diterpenoid biosynthesis (map00904)
- Metabolic pathways (map01100)
- Biosynthesis of secondary metabolites (map01110)

Modules:
- Gibberellin A4/A1 biosynthesis, GA12/GA53 => GA4/GA1 (M00928)

Classification:
- Lipids > PR  Prenol lipids > PR01 Isoprenoids > PR0104 C20 isoprenoids (diterpenes) > PR010417 Gibberellins
- Phytochemical compounds > Terpenoids > Diterpenoids (C20) > Gibberellins

Cross-references:
- CAS: 51576-08-0
- PubChem: 8360
- ChEBI: 27433
- LIPIDMAPS: LMPR0104170007
- KNApSAcK: C00000053
- NIKKAJI: J4.770H
